puwainaphycin F, minutissamide A biosynthetic gene cluster from Cylindrospermum moravicum CCALA 993 (MIBiG BGC0001950)

Organism: Cylindrospermum moravicum CCALA 993 (NCBI taxon 1382638)
Biosynthetic class: NRPS, Type I
Locus: MH325197.1
Annotation: completeness unknown, quality questionable.

Compounds
puwainaphycin F: bioactivity: surfactant
minutissamide A

Genes, in cluster order
orf1 (AXN93574.1; 664 aa, - strand): ORF1. predicted role: transport
puwA (AXN93575.1; 2870 aa, - strand): PuwA. predicted role: biosynthetic; domain order Condensation_LCL - AMP-binding - nMT - PCP - Condensation_LCL - AMP-binding - PCP - Thioesterase
orf2 (AXN93576.1; 1499 aa, - strand): ORF2
puwB (AXN93577.1; 2592 aa, + strand): PuwB. predicted role: biosynthetic; domain order PKS_KS(Hybrid-KS) - PKS_AT - PKS_DH2 - cMT - PKS_ER - PKS_KR - PKS_PP
puwc (AXN93578.1; 590 aa, + strand): PuwC. predicted role: biosynthetic, additional; domain order CAL_domain
puwD (AXN93579.1; 104 aa, + strand): PuwD. predicted role: biosynthetic, additional; domain order ACP
puwE (AXN93580.1; 3121 aa, + strand): PuwE. predicted role: biosynthetic; domain order PKS_KS(Hybrid-KS) - PKS_AT - PP-binding - Aminotran_3 - Condensation_LCL - AMP-binding - PCP
puwF-G (AXN93581.1; 5851 aa, + strand): PuwF-G. predicted role: biosynthetic; domain order Condensation_LCL - AMP-binding - PCP - Condensation_DCL - AMP-binding - PCP - Condensation_LCL - AMP-binding - PCP - Condensation_DCL - AMP-binding - PCP - Condensation_LCL - AMP-binding - PCP - Epimerization - TIGR01720 - NRPS-COM_Cterm
puwH (AXN93582.1; 1081 aa, + strand): PuwH. predicted role: biosynthetic; domain order Condensation_DCL - AMP-binding - PCP

Assembly line
Modules named Unk have no recorded position, so they may be out of order or listed twice.
Module Unk01 on puwA (NRPS type1): adenylation selecting asparagine [Structure-based inference; Sequence-based prediction]
Module Unk02 on puwA (NRPS type1): adenylation selecting proline [Structure-based inference; Sequence-based prediction]
Module Unk03 on puwE (NRPS type1): adenylation selecting valine [Structure-based inference; Sequence-based prediction]
Module Unk04 on puwF-G (NRPS type1): adenylation selecting threonine [Structure-based inference; Sequence-based prediction]
Module Unk05 on puwF-G (NRPS type1): adenylation selecting asparagine [Structure-based inference; Sequence-based prediction]
Module Unk06 on puwF-G (NRPS type1): adenylation selecting threonine [Structure-based inference; Sequence-based prediction]
Module Unk07 on puwF-G (NRPS type1): adenylation selecting asparagine [Structure-based inference; Sequence-based prediction]
Module Unk08 on puwF-G (NRPS type1): adenylation selecting alanine, serine [Structure-based inference; Sequence-based prediction]
Module Unk09 on puwH (NRPS type1): adenylation selecting threonine [Structure-based inference; Sequence-based prediction]

References: PMID 30504214